Histidine metabolism in an organism that the file does not name
Subsystem of OptFlux repository model iAP358, a genome-scale metabolic model of an organism that the file does not name. It holds 9 reactions.

- ATP + 5-phospho-alpha-D-ribose 1-diphosphate <=> 1-(5-phospho-D-ribosyl)-ATP + diphosphate in the cytoplasm. hisG, no gene assigned.
- 1-(5-phospho-D-ribosyl)-ATP + H2O => 1-(5-phospho-D-ribosyl)-AMP + diphosphate in the cytoplasm. hisI, no gene assigned.
- 1-(5-phospho-D-ribosyl)-AMP + H2O => N-(5'-phospho-D-ribosylformimino)-5-amino-1-(5''-phosphoribosyl)-4-imidazolecarboxamide in the cytoplasm. hisI, no gene assigned.
- N-(5'-phospho-D-ribosylformimino)-5-amino-1-(5''-phosphoribosyl)-4-imidazolecarboxamide => N-(5'-phospho-D-1'-ribulosylformimino)-5-amino-1-(5''-phosphoribosyl)-4-imidazolecarboxamide in the cytoplasm. hisA, no gene assigned.
- N-(5'-phospho-D-1'-ribulosylformimino)-5-amino-1-(5''-phosphoribosyl)-4-imidazolecarboxamide + L-glutamine <=> AICAR + D-erythro-1-(imidazol-4-yl)glycerol 3-phosphate + L-glutamate in the cytoplasm. hisH, no gene assigned.
- D-erythro-1-(imidazol-4-yl)glycerol 3-phosphate => H2O + 3-(imidazol-4-yl)-2-oxopropyl phosphate in the cytoplasm. hisB, no gene assigned.
- L-glutamate + 3-(imidazol-4-yl)-2-oxopropyl phosphate <=> 2-oxoglutarate + L-histidinol-phosphate in the cytoplasm. hisC, no gene assigned.
- H2O + L-histidinol-phosphate => L-histidinol + phosphate in the cytoplasm. hisK, no gene assigned.
- H2O + L-histidinol + 2 NAD(+) => 3 H(+) + L-histidine + 2 NADH in the cytoplasm. hisD, no gene assigned.